Dronabinol (part 1 of 4)
Homo sapiens, Comparative Toxicogenomics Database, MeSH D013759

Dronabinol results in increased expression of mRNA:
- ABHD17C, ABHD4, ADCYAP1R1, AFF3, AHDC1, AMH, ANP32B, ANTXR1, AP2A2, AP2B1, APC, APOBEC3C, AR, ARHGAP11B, ARPIN, ASAP1, ASIC1, ATF7, ATF7IP, ATP2B4, MT-ATP6, B3GALT5, BACE1, BAHCC1, BAZ2A, BCL2L2-PABPN1, BCL9, BHLHE41, BICRA, BNIPL, BRCA2, BTBD2, BTRC, C1orf226, C22orf46P, C6orf163, CACNG7, CARD6, CASKIN2, CASP2, CBL, CBX5, CBX6, CC2D2B, CCDC124, CCDC88A, CDC42EP4, CDH10, CECR2, CELF2, CERS1, CHAMP1, CHD7, CHI3L1, CNNM2, CNPY3, COL20A1, CORO2B, MT-CO1, MT-CO2, MT-CO3, COX7A2, CRACD, CRLF1, CRTC3, CS, CSNK2A2, CTDSP2, CTSA, CUEDC1, CYB5R3, DAG1, DCAF7, DIAPH3, DMPK, DMWD, DNMT1, DOCK10, DYRK1B, E2F7, EFCAB14, EGFR, EHD2, EIF2AK1, EIF4EBP2, EIF5B, ENTREP1, EP300, EPDR1, EPHX1, EPN1, ERC1, EVC, FAM120A, FAM161A, ABRAXAS1, GASK1B, FAM222B, FAT3, FBRS, FBXL20, FBXO30, FOXK1, FOXM1, FOXN3, FOXRED2, FTH1, FXYD6, FZD2, G6PC3, GAS2L1, GBF1, GDF1, GDF11, GIT2, GLI2, GLI3, GOLM1, GPATCH8, GPR37L1, GRID2, GRIK1, GSK3B, H1-10, H2BC21, HADH, HAPLN4, HCFC1, HELLS, HEPACAM, HIPK2, H2AC16, HNRNPA1, HNRNPA3, HNRNPH3, HNRNPUL1, HSPB1, HUWE1, CILK1, IDS, IFI16, IFIT3, IGDCC3, IGF2BP1, IKBKE, IKZF4, IL17RD, INTS3, IQCN, ITGB4 (PMID 29691375)
- ITPKB, ITPR2, KAT6B, KCNA2, KCNJ10, KCNN3, KCNT2, KIAA0586, KIAA1549, KIF18B, KLF11, KLF12, KLF3, KLRC2, KLRK1, KMT2A, LARP1, LATS1, LCLAT1, LDLRAD3, LDOC1, LENG8, LRP10, LRRN2, LSAMP, LTBP3, LYVE1, MAML2, MAMLD1, MAP1A, MAPK1IP1L, MARF1, MAVS, MBD5, MDC1, MDM4, MECP2, MED14, MED16, MEF2D, MEGF8, MEX3A, MGST1, MKI67, MRTFB, MNT, MOSPD3, MRO, MT2A, MTA3, MTSS2, MYBL2, MYORG, MYSM1, NACC1, NAV2, NCKAP5, NCOA6, NCSTN, MT-ND4, MT-ND4L, NDFIP1, NDST1, NF1, NFIA, NFIC, NFIX, NIPA1, NLGN3, NOL4L, NOTCH3, NPIPB3, NPIPB5, NR2F1, NR2F2, NRM, NRSN2, NUDT3, NUP214, OLIG1, OMG, PABPC1, PAK2, PALM3, PANX2, PAQR8, PCBD2, PCDHB1, PCDHGB6, PCDHGC3, PCIF1, PCYT1B, PDK2, PEA15, PGAP2, PHACTR4, PHC1, PHF12, PHF21A, PIR, PKNOX2, PLAGL2, PLXNB3, PMP2, PPP1R12B, PRAF2, PRKDC, PROX1, PRPF8, PRR13, PRRC2A, PRXL2B, PSME3, PTBP3, PTCH1, PTPRD, PTPRZ1, PURA, PXN, RAB11FIP2, RAB7A, RAPGEFL1, RBM33, RBMS2, RCOR3, REXO1, RFX4, RGMA, RNF167, RNF213, RNF26, RNFT2, RPLP1, RPRD2, RTN3, RUSC1, RYR3, SALL1, SALL2, SAMD4B, SAP130, SCARA3, SCGN, SDC3, SEMA6A, SELENON, SERINC2, SERPING1, SETBP1, SETD1A (PMID 29691375)
- SETD5, SF3B4, SFT2D2, SH3RF3, SIPA1L1, SIPA1L3, SKA3, SKAP2, SKI, SLC12A6, SLC16A2, SLC23A2, SLC25A23, SLC35A4, SLC9A1, SLC9A8, SMAD1, SMC1A, SMG6, SMG7, SMPD4, SNRNP200, SNRPA, SOS1, SOX12, SOX5, SOX9, SP110, SPC25, SPECC1, SPEG, SPHK2, SPMIP4, SPPL3, SPRN, SREBF2, SRGAP1, SRGAP2, SRRM1, ST8SIA5, SUFU, SUGT1, SYNGAP1, SYNPO, TAB3, TACC2, TANC2, TARDBP, TBC1D17, TEAD1, TECTA, TICRR, TJP1, TLN2, TMEM131, TMEM131L, TMEM184B, TMEM63A, TNKS, TNRC18, TNRC6B, TP53INP2, TRIM8, TSC1, TTC28, UBE2D4, UBE2V1, UBE4B, UBLCP1, UNK, UNKL, VANGL2, VASH1, VPS13B, VPS13D, VPS35L, WASF2, WASL, WBP11, WBP2, WDFY2, WDFY3, WIPF1, WIZ, WNK1, WWTR1, ZBED3, ZBTB20, ZBTB7A, ZC3H13, ZC3H4, ZFPM2, ZFYVE26, ZMYND8, ZNF318, ZNF362, ZNF384, ZNF462, ZNF532, ZNF598, ZNF652, ZNF704, ZNF827 (PMID 29691375)
- ABHD17A, AHR, ANXA1, ARHGEF40, ARL6IP5, ARPC2, ATP6V0E1, BPGM, BTG1, C16orf54, CALM2, CARD8-AS1, CCDC50, CCL4, CCR7, CD180, CD44, CD55, CEBPB, CEBPD, CHST2, CLLU1, CNOT6L, CTDSP1, CXCR4, DDX17, DUSP1, FCMR, FCRL6, FGR, FUNDC1, GIMAP4, GIMAP7, GNLY, GZMB, H3-3A, HIF1A, HLA-A, HLA-DQA1, HSPE1, IGHA1, IGLC2, IGLC3, IL32, IL7R, IMP3, IRS2, IVNS1ABP, JMJD1C, JUNB, LDLRAP1, LIMD2, LINC02273, LPAR6, LTAP1, MCL1, MMADHC, MYBL1, MYL12A, MYL12B, NBEAL1, MT-ND3, MT-ND5, NDUFB2, NDUFV2, NKG7, ODC1, OGA, PDCD6, PDHB, PIK3IP1, PLAAT4, PRDM1, PSMB8-AS1, PTAFR, PTPN6, PYCR2, QRSL1, RCSD1, RHOC, RNASEK, RPL17, S100A11, S1PR4, SAMSN1, SELENOF, SELENOT, SOCS1, SRGN, STK17B, STX7, TAGAP, THBS1, TMSB4X, TRAC, TRAT1, TRBC2, TRMT112, TXNIP, UCP2, VPREB3, ZFP36, ZFP36L2 (PMID 32103029)
- ACVR2B, AGO1, AGO2, ANKRD12, ATXN1, BBX, BCORL1, BPTF, CCAR1, CDC14B, CDK19, CNTF, CREBRF, CRTAP, CSNK1A1, DNAJB14, DNAJC3, DYRK2, EPS15, FAM169A, FBXO45, FNIP1, GLG1, GNL3L, HDAC3, HIPK1, HYCC2, IGF1R, INO80D, KATNBL1, KHDC4, KLF9, KMT2C, KRAS, LNPEP, LTN1, MALAT1, MIB1, MLEC, MORF4L2, MPHOSPH8, MYH10, NAA15, NCOA3, NFAT5, NKTR, NR1D2, PAF1, PCBP2, PHRF1, PIP4K2A, PKN2, PNISR, POLH, PPFIBP1, PPP1R12A, PRKRA, PRRC1, QSER1, RABGAP1L, RBM25, RBM4, RRBP1, SCAF11, SGTB, SLC25A36, SLC4A7, SNX27, SPAG9, SPEN, SQSTM1, SRGAP2C, SRRM2, TAOK1, TMED4, TMEM106B, TMTC4, TOP2A, TPR, TRA2A, TRMT13, TRNT1, TTC3, U2SURP, UBN1, UBN2, UFL1, UHMK1, ZCCHC2, ZMYM2, ZNF182, ZYG11B (PMID 16597638)
- ABCC12, ABRACL, AIMP2, ATP5MC3, CCNG1, CDKN1B, CKS2, CNBP, CPEB4, DDB1, EIF2A, EIF3I, EPCAM, EXOSC4, FNTA, FOS, FOSB, FOSL2, GAL, GOLGB1, H2AC6, IARS1, ID2, IPO7, JUN, JUND, KCMF1, KHSRP, LIG4, LRRFIP1, MYC, MYL6B, NAMPT, NCOA4, NUCB2, OSER1, PABPC1P2, PATL1, PCNA, PSMA2, RAB5A, RBX1, RHOB, RNF10, RPS2, SEC31A, SEC61A1, SELENOP, SERINC1, SRSF5, STX5, TES, TFRC, TXNRD1, USP3, VAV3, ZFP36L1, ZNF451 (PMID 18454173)
- APP, ATF3, ATP2A2, CCDC117, CCL3L1, CCL8, CCN2, CHAC1, CLIC4, CLK1, CTH, CXCL8, DDIT4, DKK1, DNAJB4, DNAJB9, EGR1, ERH, FBXO32, HERPUD1, HMOX1, HSPA1B, KLF4, MYADM, PPBP, PPP1R15A, PSAT1, RGS16, SESN2, STC2, TAF15, TDO2, TMX3, TSC22D3, YWHAE (PMID 26504004)
- ADGRE5, ALDOA, CAP2, CCNK, CD40, CDK1, CKB, CSTB, CTSD, FBXL22, FPR1, GPX1, HNRNPF, HSPD1, IGFBP7, IL12RB2, ITPKA, LONP1, LPL, MAPK1, NDUFA2, PPP1CB, PRKCA, PRSS12, PTPRE, SLC39A3, SPTLC2, UBD (PMID 18163980)
- ACSL4, ALCAM, CD69, DHX15, DUSP6, NTRK2, PRRC2C, TAP2, TRIM38 (PMID 15454482)
- CYP1A1, GADD45A, GDF15, IL1A, MT1A, SERPINE1 (PMID 16039398)
- ATF6, ESRRG, FLT1, HSPA5, VEGFA (PMID 31054322)
- CERS2, CERS5, CERS6, DEGS1, SPTLC1 (PMID 27635674)
- ATF4, DDIT3, NUPR1, TRIB3 (PMID 16616335)
- MMP1, MMP3, MMP9, TIMP1 (PMID 16330497)
- ADIPOQ, CPT1A (PMID 30553767)
- CEBPA, OGT (PMID 32272438)
- GATA3, OPRM1 (PMID 16434616)
- IL4, IL5 (PMID 12446015)
- CDH1 (PMID 29805589)
- CNR1 (PMID 17041005)
- ESR1 (PMID 32647869)
- FA2H (PMID 23535410)
- ICAM1 (PMID 22198381)
- PPARA (PMID 25291031)
- PPARG (PMID 28853159)
- PTGS2 (PMID 11527419)
- SLC16A1 (PMID 19023563)
- TGFA (PMID 29928919)

Dronabinol results in decreased expression of mRNA:
- ABCG1, ABT1, ACP3, ACTA2, ADAMTS1, ADCY4, ADPRS, AEN, AGMO, AGPAT2, AIRIM, ALDH18A1, ALDH1A3, ALKBH5, ALS2CL, AMD1, ANXA8L1, AREG, ARHGAP8, ARL4D, ARSJ, ATF3, ATF4, ATG101, ATP6V0B, ATP8B2, B9D2, BDKRB2, BDNF, BLZF1, BMP4, BNC1, BRF2, BRMS1, BUD13, C11orf86, C1orf74, C5orf46, C8orf44-SGK3, CBFB, CBLN2, CCDC71, CCDC8, CCL11, CCNB1IP1, CCND3, CD82, CDH3, CDR2, CDX1, CEBPA, CEBPG, CH25H, CHRNA9, CHUK, CIAPIN1, CIB1, CLCF1, CLDN4, CLN8, CNEP1R1, COG3, COG6, COL15A1, COL23A1, COL5A3, COPB1, COQ10B, CPZ, CRABP2, CRACDL, CREB3, CRLF3, CSRNP1, CSTF1, CTNNAL1, CTSH, CXCL1, CXCL8, CYB5R2, CYC1, CYTH2, DAD1, DAPP1, DDB2, DDIT3, DDIT4, DDX28, DENND2C, DIABLO, DIRAS2, DKK1, DKK3, DNAJA3, DNAJC14, DSE, DSP, DUSP1, DUSP14, ECE2, EDN2, EDN3, EFNA1, EGR2, EGR3, EHD4, EIF2AK3, EIF2S2, EIF3M, EIF6, EMILIN2, EMP1, EPHA2, EPHA4, EREG, EVA1A, EXT1, FADD, FAM110C, FAM131A, ALKAL2, FAM163A, INKA1, TENT5B, CIAO2B, FBL, FGFR3, FHL2, FLI1, FLVCR2, FOS, FOSB, FOXA1, FREM3, FUT5, FXR2, FZD1, GADD45B, GEM, GFPT1, GFUS, GLCE, GLP2R, GNL2, GOLT1B, GRPEL1, GTF2B, GTPBP4, GZF1, H3-3B (PMID 29691375)
- H3-5, HAGH, HAS3, HAX1, HBEGF, HDAC5, HERPUD1, HIC1, HOMER1, HOOK1, HP, HPS6, HSF4, HYAL2, ICAM5, ID1, ID2, ID3, IER3, IER3IP1, IFNGR1, IGF1, IGFBP3, IGFBP4, IGFL2, IL11, IL1A, IMPDH2, INHBE, IPPK, IRF3, ISOC2, ITIH3, JMJD4, JUNB, KANK3, KANK4, KAZALD1, KCNA4, KCNE4, KCNF1, KCNJ2, KCNK15, KCNK6, KCNQ1, KDELR3, KLF10, KTI12, KYAT1, KYNU, LAGE3, LARP1B, LAYN, LCMT2, LENG1, LEPR, LIF, LIMA1, LMNA, LOXL2, LRP12, LRRC1, LRRC73, LRRC8E, LYPLA2, MAD2L1BP, MAF, MAFF, MAK16, MANF, MARS2, MC4R, MCHR1, MECOM, MED18, MED8, MEOX1, MFAP5, MFSD2A, MGAT2, MILR1, MMADHC, MME, MMP10, MOCS3, MOGS, MORF4L2, MRPL14, MRPL17, MRPL28, MRPL49, MRPL54, MRPS18B, MRPS7, MTFP1, MTHFD2, MTMR6, MTRNR2L1, MTRNR2L10, MTRNR2L8, MYL12B, MYPN, NAB1, NAB2, NABP1, NACA2, NANOS1, NANS, NDUFAF3, NGDN, NIPAL1, NKX3-1, NMB, NOD2, NOL11, NOP2, NOXO1, NRAP, NRBF2, NTRK1, NUDCD1, NUDT15, NXT1, OAZ1, OLFML1, OSCP1, OVCA2, P3H1, P4HA2, PACSIN3, PCDH20, PCID2, PCP4L1, PDXDC1, PELO, PES1, PGAM4, PGBD3, PGM3, PHF5A, PHLDA3, PIM3, PIWIL2, PKDCC, PLA2G15, PLK2, PLK3, PMAIP1, PMEPA1, PMM2 (PMID 29691375)
- POLR1C, POLR1H, POLR2C, POLR2H, POP1, PREB, PRKCD, PRKCH, PRL, PRMT1, PRPS2, PRSS23, PRSS35, PSMA5, PSMB4, PSMC6, PTGER2, PTGS2, PTH1R, PTHLH, PTPRU, CAVIN1, PUS3, QSOX1, RAB11FIP1, RAB29, RAB33B, RARS1, RASL11A, RASL12, RASSF1, RCE1, RELT, RGPD3, RGPD6, RGS2, RGS4, RHCE, RIOK1, RNF113A, RNF133, RNF139, RNF148, RNF181, RNF25, RNF41, RPL3, RPL5, RPN1, RPS11, RPS27L, RPS3, RPUSD2, RRM2B, RTN4RL1, S1PR1, SCARA5, SDHA, SDHB, SEC23A, SEC61G, SELENOS, SEMA3C, SEMA3F, SEMA3G, SENP3, SENP5, SERPINB8, SERPINE1, SERTAD1, SETSIP, SGK1, SGMS2, SH2D2A, SHANK1, SLC15A3, SLC16A3, SLC17A5, SLC19A2, SLC1A7, SLC25A32, SLC25A4, SLC30A1, SLC35B2, SLC37A3, SLC3A2, SLC6A6, SMAD7, SMG8, SMIM3, SNRPB, SOCS2, SOCS5, SPATA2L, SPHK1, SPINT1, SPTBN5, SPTY2D1, SSNA1, STAT4, STC1, STK17A, SURF4, SYNJ2, SYT12, TAF12, TAF1L, TARS1, TAS2R14, TBL2, TFB2M, TFPI2, THAP1, THAP7, THBS1, THBS3, THOC6, TIGD6, TLR4, TMED2, TMED4, SMIM43, TMEM208, TMEM256, TMEM38A, TMEM39A, TNFRSF10B, TNFRSF12A, TNFSF9, TNMD, TNNI1, TOE1, TOR1B, TRAPPC4, TRIAP1, TRIB3, TRIM27, TRMT112, POLR1F, TXNRD2, UAP1, UBC, UBE2M, UFM1, UQCC4, UQCRC2, UTP23, VGLL2, VTCN1, WDR1 (PMID 29691375)
- WDR83OS, WNT16, XAF1, YIPF2, YIPF5, YRDC, ZBTB49, ZDHHC13, ZFYVE27, ZNF263, ZNF3, ZNF468, ZNF565, ZNF622, ZSWIM3 (PMID 29691375)
- ACTR1A, ALG2, ARF4, ATP5MF, ATP5MJ, ATP5MK, CALM3, CDC42, CDK1, CHD4, COPB2, CPT1A, CSNK1G1, CYP51A1, DCTN4, DHCR7, DHFR, DNAJB1, DUT, EBP, EIF1AX, EIF3B, EIF5, ENO1, FOSL1, FOXM1, FXYD3, GIPC1, H4C9, HSPA2, IGFBP5, LRRC28, MCM3, MCM6, MLC1, MT2A, NDUFA1, NDUFB3, NME1, NUPR1, NUSAP1, PABPC4, PCBP2, PCDHB14, PCLAF, POLA2, POLR2J2, POU4F1, PPIF, PPIH, PRPS1, PSMD1, PSMD8, RAB2A, RANBP1, RANGAP1, RBM4, RDH11, RRM2, RYR1, SEC16A, SERPINB2, SESN1, SPIDR, SPINT2, SRSF3, SRSF7, SUB1, TMEM109, TRAP1, TYRO3, UBAC1, UBE2C, WARS1, WBP1, WDR89, ZWINT (PMID 18454173)
- BTG2, CD53, CD83, CDC42EP3, MT-CO2, MT-CO3, CTSW, CYCS, DCTN6-DT, EIF1, FCN1, FNIP1, FTH1, H3-3B, HCST, HHEX, IER2, IGKC, IRF1, JUN, KLF2, LDHA, LEPROTL1, LGALS1, LYZ, MGAT4A, MT-ND2, MT-ND5, NFKBIA, P2RY10, PPP1R15A, PRRC2C, PTMA, RBM7, RNPEPL1, RPL15, RPL36A, RPL41, RPS21, RPS29, S100A8, S100A9, SELENOK, SNHG25, TMSB10, TMSB4X, TNFAIP3, ZBTB16, ZNF394 (PMID 32103029)
- ANXA5, BAX, BCL2L2, CASP8, CAT, CDKN1A, CYP1A1, DDB1, DNAJA1, EGR1, GDF15, HSF1, HSP90AA1, HSPA1A, HSPA1B, HSPA1L, HSPA5, HSPA6, HSPA8, HSPE1, HSPH1, RAD23A, XRCC1, XRCC5 (PMID 16039398)
- DNMBP, ITSN2, NAPEPLD, POLR1F, RRP9, SLC39A14, SUPT3H, THRB, TMEFF2, VAMP4, ZNF438, ZNF506 (PMID 16597638)
- COL4A3, ERG28, H2BC12, H4C3, LSM7, MAP2K2, NUBP2, PRDX2, RPS9, TFIP11 (PMID 15454482)
- ERVFRD-1, ERVW-1, GCM1, LEP (PMID 26070387)
- GRIA1, GRIA2, GRIN2A, GRIN2B (PMID 29230395)
- CCNA2, E2F1, TYMS (PMID 17934890)
- CDH2, MMP9, VIM (PMID 29805589)
- IFNG, IL2 (PMID 12446015)
- NR3C1, SLC2A1 (PMID 31953475)
- BSG (PMID 27769052)
- JCHAIN (PMID 23727458)
- OPRL1 (PMID 21603976)
- SLC19A1 (PMID 19616087)
- SLC46A1 (PMID 19145103)

Dronabinol results in increased expression of protein:
- ARHGDIA, CBX1, CKB, CLIC1, CSTB, CTSD, ENO1, GAPDH, GPX1, HNRNPF, HSPA5, HSPD1, PGK1, PHB1, PKM, RANBP1, RPS4X, TPD52L2, TPT1, TUBA1C (PMID 18163980)
- CD14, CEBPA, FUT4, ITGAX, PTPRC (PMID 32272438)
- CSF1, IL3, IL7 (PMID 26733986)
- ATF4, DDIT3 (PMID 31054322)
- CDKN1A, WEE1 (PMID 16818634)
- CYP19A1, ESR1 (PMID 32647869)
- CBL (PMID 30733293)
- CDH1 (PMID 29805589)
- CDKN2A (PMID 17934890)
- CTSB (PMID 27635674)
- HMOX1 (PMID 30349652)
- IL4 (PMID 12446015)
- NGF (PMID 12834810)
- NUPR1 (PMID 16616335)
- PTGS2 (PMID 16330497)
- TGFB1 (PMID 11779138)
- TIMP1 (PMID 18159069)

Dronabinol results in decreased expression of protein:
- CCL11, CXCL9, IL11, IL12B, IL1B, PDGFB (PMID 26733986)
- ATP5F1A, MT-CO1, CS, NDUFB8, UQCRC2 (PMID 31054322)
- BIRC5, CDC25C, CDK1, PARP1 (PMID 16818634)
- BCL2, CDC42, RAC1 (PMID 37625625)
- CDH2, MMP9, VIM (PMID 29805589)
- CCNA2, E2F1 (PMID 17934890)
- ALPP (PMID 26070387)
- CD34 (PMID 32272438)
- CD80 (PMID 23727458)
- IFNG (PMID 12446015)
- MMP2 (PMID 18159069)
- OPRL1 (PMID 21603976)
- PAX6 (PMID 32733202)
- PECAM1 (PMID 29307655)
- VEGFA (PMID 15313899)

Dronabinol affects the expression of mRNA:
- ASNS, CCNA2, CENPL, EXOC2, FTMT, GARS1, HERPUD1, IMPA1, MCCC1, NEAT1, PNP, SHMT2, SLC3A2, TGFB3, TUBB, UBR4, UHRF1, YY1AP1, ZRANB2 (PMID 18454173)
- CNR1, CNR2 (PMID 32733202)
- FAAH, NAPEPLD (PMID 30659320)
- JUND (PMID 32103029)

Dronabinol results in increased glycosylation of protein:
- C1orf116, CROCCP2, NACC1, NBN, PPIP5K2, PTPRC, TFRC, ZBED6, ZMYND8, ZNF71 (PMID 32272438)

Dronabinol results in decreased methylation of gene:
- CXCL8, GNPDA2, HDAC6, IL2RG, NDUFB9, OAZ2, OGT, PBK, SEL1L, SH3BGRL (PMID 32272438)

Dronabinol results in increased methylation of gene:
- AIMP1, CD3D, FEZ2, GPRC6A, P4HA1, RAD51B, RSKR, TNFSF12, ZNF207 (PMID 32272438)

Dronabinol results in decreased phosphorylation of protein:
- AKT1, TRIB3 (PMID 21233844)
- MAPK1, MAPK3 (PMID 15454482)
- MAPK14, PTK2 (PMID 37625625)
- BAD (PMID 17583570)
- KDR (PMID 15313899)
- STAT3 (PMID 23727458)

Dronabinol results in increased activity of protein:
- MAPK1, MAPK3 (PMID 8526880)
- CASP3 (PMID 16616335)
- CASP9 (PMID 31730886)
- CNR1 (PMID 27421060)
- CNR2 (PMID 16818634)
- GSR (PMID 32752303)
- TRPV2 (PMID 29658714)

Dronabinol results in increased phosphorylation of protein:
- AKT1, MAPK1, MAPK3 (PMID 12834810)
- STAT5A, STAT6 (PMID 16434616)
- PTK2 (PMID 31461164)

Dronabinol binds to protein:
- CHRM1, HTR2B, SLC6A3 (PMID 27449567)
- CNR1 (PMID 16157695)
- CNR2 (PMID 23537664)
- FABP1 (PMID 31110286)

Dronabinol results in decreased activity of protein:
- ABCC1 (PMID 18619955)
- CAT (PMID 32752303)
- PPARD (PMID 30553767)
- SCN2A (PMID 30219789)

Dronabinol results in increased expression of protein modified form:
- EIF2S1 (PMID 31054322)
- H2AX (PMID 27769052)
- TNFRSF1A (PMID 26733986)

Dronabinol results in increased cleavage of protein:
- CASP3 (PMID 37625625)
- PARP1 (PMID 17583570)

Dronabinol results in decreased secretion of protein:
- CGB3 (PMID 26070387)
- IFNG (PMID 12446015)

Dronabinol affects the activity of protein:
- CNR2 (PMID 31368508)
- CYP19A1 (PMID 31953017)

Dronabinol affects the expression of protein:
- FAAH, NAPEPLD (PMID 30659320)

Dronabinol results in decreased activity of exon mutant form:
- HTT (PMID 20929960)

Dronabinol results in increased secretion of protein:
- IL4 (PMID 12446015)

Dronabinol results in increased lipidation of protein:
- MAP1LC3A (PMID 24910342)

Dronabinol results in increased degradation of protein modified form:
- MAP1LC3B (PMID 27635674)

Dronabinol affects the phosphorylation of protein:
- NFKBIA (PMID 18556036)

Dronabinol results in increased localization of protein:
- RAF1 (PMID 12834810)

Dronabinol results in increased expression of mRNA alternative form:
- XBP1 (PMID 31054322)

Interactions in context:
- [Dronabinol co-treated with Cannabidiol] results in increased expression of ABL2 mRNA (PMID 26504004)
- [Dronabinol results in decreased susceptibility to Potassium Chloride] which results in increased expression of ADM5 mRNA (PMID 29691375)
- 2-(4-morpholinyl)-8-phenyl-4H-1-benzopyran-4-one inhibits the reaction [Dronabinol results in increased phosphorylation of AKT1 protein] (PMID 12834810)
- AKT1 gene SNP affects the susceptibility to Dronabinol (PMID 34573260)
- AM 251 inhibits the reaction [Dronabinol results in decreased phosphorylation of and results in decreased activity of AKT1 protein] (PMID 17583570)
- Dronabinol analog inhibits the reaction [CpG ODN 2216 results in increased phosphorylation of AKT1 protein] (PMID 30807757)
- Dronabinol results in decreased phosphorylation of and results in decreased activity of AKT1 protein (PMID 17583570, 19509271)
- ERBB2 protein affects the reaction [Dronabinol results in decreased phosphorylation of AKT1 protein] (PMID 30733293)
- MDK inhibits the reaction [Dronabinol results in decreased phosphorylation of AKT1 protein] (PMID 21233844)
- Rimonabant inhibits the reaction [Dronabinol results in increased phosphorylation of AKT1 protein] (PMID 12834810)
- SR 144528 inhibits the reaction [Dronabinol results in decreased phosphorylation of AKT1 protein] (PMID 30733293)
- SR 144528 inhibits the reaction [Dronabinol results in increased phosphorylation of AKT1 protein] (PMID 12834810)
- ALK mutant form promotes the reaction [Dronabinol results in decreased phosphorylation of NUPR1 protein] (PMID 21233844)
- ALK mutant form promotes the reaction [Dronabinol results in increased expression of NUPR1 mRNA] (PMID 21233844)
- ALK mutant form promotes the reaction [Dronabinol results in increased expression of TRIB3 mRNA] (PMID 21233844)
- ALK results in decreased susceptibility to Dronabinol (PMID 21233844)
- [NVP-TAE684 results in decreased phosphorylation of ALK protein] which results in increased susceptibility to Dronabinol (PMID 21233844)
- [Dronabinol co-treated with Cannabidiol] inhibits the reaction [[APP gene mutant form co-treated with PSEN1 gene mutant form] results in decreased expression of GABRA1 protein] (PMID 27567873)
- [Dronabinol co-treated with Cannabidiol] results in decreased susceptibility to [APP gene mutant form co-treated with PSEN1 gene mutant form] (PMID 27567873)
- [Dronabinol co-treated with Cannabidiol] results in decreased susceptibility to [[APP gene mutant form co-treated with PSEN1 gene mutant form] results in decreased expression of GRIA2 protein] (PMID 27567873)
- [Dronabinol co-treated with Cannabidiol] results in decreased susceptibility to [[APP gene mutant form co-treated with PSEN1 gene mutant form] results in decreased expression of SNAP25 protein] (PMID 27567873)
- [Dronabinol co-treated with Cannabidiol] results in decreased susceptibility to [[APP gene mutant form co-treated with PSEN1 gene mutant form] results in increased expression of DLG4 protein] (PMID 27567873)
- Dronabinol inhibits the reaction [APP protein modified form results in increased secretion of 12-Hydroxy-5,8,10,14-eicosatetraenoic Acid] (PMID 28721267)
- Dronabinol inhibits the reaction [APP protein modified form results in increased secretion of 15-hydroxy-5,8,11,13-eicosatetraenoic acid] (PMID 28721267)
- Dronabinol inhibits the reaction [APP protein modified form results in increased secretion of 5-hydroxy-6,8,11,14-eicosatetraenoic acid] (PMID 28721267)
- Dronabinol inhibits the reaction [APP protein modified form results in increased secretion of Dinoprostone] (PMID 28721267)
- Dronabinol inhibits the reaction [APP protein modified form results in increased secretion of Prostaglandin D2] (PMID 28721267)
- [Dronabinol results in decreased susceptibility to Potassium Chloride] which results in increased expression of ARID3A mRNA (PMID 29691375)
- [Dronabinol results in decreased susceptibility to Potassium Chloride] which results in increased expression of ARID5B mRNA (PMID 29691375)
- Dronabinol promotes the reaction [CNR2 protein affects the localization of ARRB1 protein] (PMID 31024316)
- [Dronabinol co-treated with Cannabidiol] results in increased expression of ASNS mRNA (PMID 26504004)
- [Dronabinol co-treated with Cannabidiol] results in increased expression of ATF3 mRNA (PMID 26504004)
- ATF4 results in increased susceptibility to Dronabinol (PMID 16818650)
- NUPR1 affects the reaction [Dronabinol results in increased expression of ATF4 mRNA] (PMID 16616335)
- [Rimonabant co-treated with SR 144528] inhibits the reaction [Dronabinol results in increased expression of ATF4 mRNA] (PMID 31054322)
- [Rimonabant co-treated with SR 144528] inhibits the reaction [Dronabinol results in increased expression of ATF6 mRNA] (PMID 31054322)
- ATG5 protein promotes the reaction [Dronabinol results in increased lipidation of MAP1LC3B protein] (PMID 27635674)
- BAD results in increased susceptibility to Dronabinol (PMID 17583570)
- [Dronabinol results in decreased susceptibility to Potassium Chloride] which results in increased expression of BCL2L10 mRNA (PMID 29691375)
- CDK1 inhibits the reaction [Dronabinol results in decreased expression of BIRC5 protein] (PMID 16818634)
- Cannabidiol promotes the reaction [Dronabinol results in decreased expression of BSG mRNA] (PMID 27769052)
- carfilzomib promotes the reaction [[Dronabinol co-treated with Cannabidiol] results in decreased expression of BSG mRNA] (PMID 27769052)
- [Dronabinol co-treated with Cannabidiol] results in decreased expression of BSG mRNA (PMID 27769052)
- Dronabinol promotes the reaction [Cannabidiol results in decreased expression of BSG mRNA] (PMID 27769052)
- [Dronabinol results in decreased susceptibility to Potassium Chloride] which results in decreased expression of BTG2 mRNA (PMID 29691375)
- [Dronabinol results in decreased susceptibility to Potassium Chloride] which results in decreased expression of C1ORF74 mRNA (PMID 29691375)
- Dronabinol inhibits the reaction [Imiquimod results in increased activity of CASP1 protein] (PMID 31383729)
- [Dronabinol inhibits the reaction [Imiquimod results in increased activity of CASP1 protein]] which affects the localization of IL1B protein (PMID 31383729)
- Dronabinol results in increased cleavage of and results in increased activity of CASP3 protein (PMID 17583570)
- SR 144528 inhibits the reaction [Dronabinol results in increased activity of CASP3 protein] (PMID 16818634, 16818650)
- thermozymocidin inhibits the reaction [Dronabinol results in increased activity of CASP3 protein] (PMID 16818650)
- CBL protein affects the reaction [Dronabinol results in decreased expression of ERBB2 protein] (PMID 30733293)
- [Dronabinol results in decreased susceptibility to Potassium Chloride] which results in decreased expression of CCDC71 mRNA (PMID 29691375)
- [Dronabinol results in decreased susceptibility to Potassium Chloride] which results in increased expression of CCNP mRNA (PMID 29691375)
- [Cannabidiol co-treated with Dronabinol] results in increased expression of CDH1 protein (PMID 37567336)
- MMP9 protein inhibits the reaction [Dronabinol results in increased expression of CDH1 protein] (PMID 29805589)
- [Dronabinol co-treated with Cannabidiol] inhibits the reaction [TGFB1 protein results in increased expression of CDH2 mRNA] (PMID 32049991)
- Dronabinol inhibits the reaction [TGFB1 protein results in increased expression of CDH2 mRNA] (PMID 32049991)
- CDK1 results in decreased susceptibility to Dronabinol (PMID 16818634)
- Dronabinol results in decreased phosphorylation of and results in increased activity of CDK1 protein (PMID 16818634)
- SR 144528 inhibits the reaction [Dronabinol results in decreased expression of CDK1 protein] (PMID 16818634)
- JUND mutant form inhibits the reaction [Dronabinol results in increased expression of CDKN1B mRNA] (PMID 18454173)
- TES mutant form inhibits the reaction [Dronabinol results in increased expression of CDKN1B mRNA] (PMID 18454173)
- Dronabinol results in increased phosphorylation of and results in decreased activity of and affects the localization of CERT1 protein (PMID 27635674)
- 2-(2-amino-3-methoxyphenyl)-4H-1-benzopyran-4-one inhibits the reaction [Dronabinol results in decreased expression of CFTR protein] (PMID 29928919)
- Dronabinol results in decreased expression of and results in decreased activity of CFTR protein (PMID 29928919)
- osimertinib inhibits the reaction [Dronabinol results in decreased expression of and results in decreased activity of CFTR protein] (PMID 29928919)
- U 0126 inhibits the reaction [Dronabinol results in decreased expression of CFTR protein] (PMID 29928919)
- iodopravadoline inhibits the reaction [Dronabinol results in decreased secretion of CGB3 protein] (PMID 26070387)
- [Dronabinol co-treated with Cannabidiol] results in increased expression of CHAC1 mRNA (PMID 26504004)
- [Dronabinol results in decreased susceptibility to Potassium Chloride] which results in increased expression of CHRNA10 mRNA (PMID 29691375)
- [Dronabinol results in decreased susceptibility to Potassium Chloride] which results in decreased expression of CIRBP mRNA (PMID 29691375)
- CNR1 affects the reaction [Dronabinol results in increased activity of MAPK1 protein] (PMID 8526880)
- CNR1 affects the reaction [Dronabinol results in increased activity of MAPK3 protein] (PMID 8526880)
- CNR1 polymorphism affects the susceptibility to Dronabinol (PMID 21513772, 31013550)
- CNR1 polymorphism affects the susceptibility to [Dronabinol co-treated with Cannabidiol] (PMID 31013550)
- Cycloheximide inhibits the reaction [Dronabinol results in increased expression of CNR1 mRNA] (PMID 17041005)
- Dronabinol analog inhibits the reaction [3-(2-hydroxy-4-(1,1-dimethylheptyl)phenyl)-4-(3-hydroxypropyl)cyclohexanol binds to CNR1 protein] (PMID 31891265)
- Dronabinol binds to and affects the activity of CNR1 protein (PMID 30319418)
- Dronabinol binds to and results in increased activity of CNR1 protein (PMID 27429655, 29963207)
- [Dronabinol binds to and results in increased activity of CNR1 protein] inhibits the reaction [Colforsin results in increased chemical synthesis of Cyclic AMP] (PMID 27429655)
- Dronabinol inhibits the reaction [3-(2-hydroxy-4-(1,1-dimethylheptyl)phenyl)-4-(3-hydroxypropyl)cyclohexanol binds to and results in increased activity of CNR1 protein] (PMID 27429655)
- Dronabinol inhibits the reaction [[3-(2-hydroxy-4-(1,1-dimethylheptyl)phenyl)-4-(3-hydroxypropyl)cyclohexanol binds to and results in increased activity of CNR1 protein] inhibits the reaction [Colforsin results in increased chemical synthesis of Cyclic AMP]] (PMID 27429655)
- Dronabinol inhibits the reaction [3-(2-hydroxy-4-(1,1-dimethylheptyl)phenyl)-4-(3-hydroxypropyl)cyclohexanol binds to CNR1 protein] (PMID 27527584, 28861508, 29113898)
- Dronabinol inhibits the reaction [Colforsin results in increased activity of CNR1 protein] (PMID 28861508)
- Dronabinol inhibits the reaction [Rimonabant binds to CNR1 protein] (PMID 29549157)
- Dronabinol promotes the reaction [Guanosine 5'-O-(3-Thiotriphosphate) binds to CNR1 protein] (PMID 29549157)
- IL4 protein mutant form inhibits the reaction [Dronabinol results in increased expression of CNR1 mRNA] (PMID 17041005)
- iodopravadoline inhibits the reaction [Dronabinol results in increased expression of CNR1 mRNA] (PMID 17041005)
- Pertussis Toxin inhibits the reaction [Dronabinol results in increased activity of CNR1 protein] (PMID 27421060)
- Rimonabant inhibits the reaction [Dronabinol results in increased expression of CNR1 mRNA] (PMID 29230395)
- STAT5A affects the reaction [Dronabinol results in increased expression of CNR1 mRNA] (PMID 17041005)
- STAT6 affects the reaction [Dronabinol results in increased expression of CNR1 mRNA] (PMID 17041005)
- CNR2 results in increased susceptibility to Dronabinol (PMID 18556036)
- Dronabinol analog inhibits the reaction [(3R)-((2,3-dihydro-5-methyl-3-((4-morpholinyl)methyl)pyrrolo-(1,2,3-de)-1,4-benzoxazin-6-yl)(1-naphthalenyl))methanone binds to CNR2 protein] (PMID 31891265)
- Dronabinol binds to and results in increased activity of CNR2 protein (PMID 27429655, 29963207)
- [Dronabinol binds to and results in increased activity of CNR2 protein] inhibits the reaction [Colforsin results in increased chemical synthesis of Cyclic AMP] (PMID 27429655)
- [Dronabinol co-treated with ERBB2 protein co-treated with CNR2 protein] results in increased activity of GNAI1 protein (PMID 30733293)
- [Dronabinol co-treated with ERBB2 protein co-treated with CNR2 protein] results in increased activity of GNAI2 protein (PMID 30733293)
